NPM1P27 (Homo sapiens): relations recorded in Comparative Toxicogenomics Database

NPM1P27 is affected by aristolochic acid A [PMID 33212167].